# BHLHE40
Organism: Homo sapiens
Identifier: O14503
Protein name: Class E basic helix-loop-helix protein 40

Regulation collected from pathway and interaction resources:
1. TP53 (Cellular tumor antigen p53) activates BHLHE40 [HINT, HPRD, IntAct, SPIKE, Wang; PMID 17347673, 22723347]
2. UBE2I (SUMO-conjugating enzyme UBC9) inhibits BHLHE40 [HPRD, Lit-BM-17, SIGNOR, SPIKE; PMID 11278694, 17145710]
3. ARNT+EPAS1 complex acts on BHLHE40 [SPIKE; PMID 17097563]
4. BTRC+CUL1+SKP1 complex inhibits BHLHE40 [SIGNOR; PMID 25202122]
5. CSNK1A1 (Casein kinase I isoform alpha) inhibits BHLHE40 [PhosphoSite, SIGNOR; PMID 25202122]
6. FANCM (Fanconi anemia group M protein) activates BHLHE40 [SPIKE; PMID 20347428]
7. MYC (Myc proto-oncogene protein) activates BHLHE40 [SPIKE; PMID 17093053]
8. USP17L2 (Ubiquitin carboxyl-terminal hydrolase 17) activates BHLHE40 [SIGNOR; PMID 25202122]
9. Signalling regulators without a cited paper, each activates BHLHE40: ARNT, EPAS1, HIF1A [Wang]
10. BMAL1 (Basic helix-loop-helix ARNT-like protein 1) induces transcription of BHLHE40 [GEREDB, KEGG, Pavlidis2021, ReMap, TRRUST, DoRothEA confidence A; PMID 14672706, 16267380, 19032342]
11. BHLHE40 (Class E basic helix-loop-helix protein 40) represses transcription of BHLHE40 [ENCODE-proximal, ExTRI, ReMap, SIGNOR, DoRothEA confidence D; PMID 12954728, 14672706]
12. BHLHE41 (Class E basic helix-loop-helix protein 41) represses transcription of BHLHE40 [ExTRI, SIGNOR; PMID 14672706, 17487425]
13. CLOCK (Circadian locomoter output cycles protein kaput) induces transcription of BHLHE40 [FANTOM4, KEGG, Pavlidis2021, ReMap, TRRUST, DoRothEA confidence A; PMID 14672706, 19032342]
14. HIF1A (Hypoxia-inducible factor 1-alpha) induces transcription of BHLHE40 [DoRothEA-A, FANTOM4, HTRIdb, PAZAR, ReMap, RegNetwork, TFe, TRED, DoRothEA confidence A; PMID 19828020, 21447827]
15. NFKB1 complex induces transcription of BHLHE40 [ExTRI, HTRI; PMID 20018891, 22967044]
16. NFKB1+NFKB2 complex induces transcription of BHLHE40 [ExTRI, HTRI; PMID 20018891, 22967044]
17. NFKB1+REL complex induces transcription of BHLHE40 [ExTRI, HTRI; PMID 20018891, 22967044]
18. NFKB1+RELA complex induces transcription of BHLHE40 [ExTRI, HTRI; PMID 20018891, 22967044]
19. NFKB1+RELB complex induces transcription of BHLHE40 [ExTRI, HTRI; PMID 20018891, 22967044]
20. NFKB2 complex induces transcription of BHLHE40 [ExTRI, HTRI; PMID 20018891, 22967044]
21. NFKB2+REL complex induces transcription of BHLHE40 [ExTRI, HTRI; PMID 20018891, 22967044]
22. NFKB2+RELA complex induces transcription of BHLHE40 [ExTRI, HTRI; PMID 20018891, 22967044]
23. NFKB2+RELB complex induces transcription of BHLHE40 [ExTRI, HTRI; PMID 20018891, 22967044]
24. REL complex induces transcription of BHLHE40 [ExTRI, HTRI; PMID 20018891, 22967044]
25. RELA complex induces transcription of BHLHE40 [ExTRI, HTRI; PMID 20018891, 22967044]
26. RELA (Transcription factor p65) induces transcription of BHLHE40 [ExTRI, HTRI, HTRIdb, ReMap, DoRothEA confidence B; PMID 20018891, 22967044]
27. RELA+RELB complex induces transcription of BHLHE40 [ExTRI, HTRI; PMID 20018891, 22967044]
28. RELB complex induces transcription of BHLHE40 [ExTRI, HTRI; PMID 20018891, 22967044]
29. REL+RELA complex induces transcription of BHLHE40 [ExTRI, HTRI; PMID 20018891, 22967044]
30. REL+RELB complex induces transcription of BHLHE40 [ExTRI, HTRI; PMID 20018891, 22967044]
31. ARNT (Aryl hydrocarbon receptor nuclear translocator) induces transcription of BHLHE40 [FANTOM4, TRRUST, DoRothEA confidence A; PMID 12354771]
32. BMAL2 (Basic helix-loop-helix ARNT-like protein 2) induces transcription of BHLHE40 [Pavlidis2021; PMID 14672706]
33. EGR1 (Early growth response protein 1) regulates transcription of BHLHE40 [ENCODE-proximal, PAZAR, ReMap, DoRothEA confidence B; PMID 20690147]
34. EPAS1 (Endothelial PAS domain-containing protein 1) induces transcription of BHLHE40 [DoRothEA-A, PAZAR, ReMap, TFe, DoRothEA confidence A; PMID 17097563]
35. HDAC2 (Histone deacetylase 2) regulates transcription of BHLHE40 [TRRUST; PMID 21317427]
36. NR1H2 (Oxysterols receptor LXR-beta) induces transcription of BHLHE40 [ARACNe-GTEx, ReMap, SIGNOR, TFactS, DoRothEA confidence A; PMID 19032342]
37. NR1H3 (Oxysterols receptor LXR-alpha) induces transcription of BHLHE40 [ExTRI, SIGNOR, TFactS, TRRUST, DoRothEA confidence A; PMID 19032342]
38. SOX9 (Transcription factor SOX-9) represses transcription of BHLHE40 [Pavlidis2021, ReMap, DoRothEA confidence D; PMID 26525672]
39. TP53 (Cellular tumor antigen p53) induces transcription of BHLHE40 [NTNU.Curated, PAZAR, ReMap, DoRothEA confidence B; PMID 18556654]
40. TP63 (Tumor protein 63) regulates transcription of BHLHE40 [ReMap, TRRUST, DoRothEA confidence B; PMID 21317427]
41. USF1 (Upstream stimulatory factor 1) induces transcription of BHLHE40 [ExTRI, ReMap, RegNetwork, TRED, DoRothEA confidence B; PMID 14725860]
42. VDR (Vitamin D3 receptor) induces transcription of BHLHE40 [PAZAR, ReMap, TRRUST, DoRothEA confidence A; PMID 23220548]
43. VHL (von Hippel-Lindau disease tumor suppressor) regulates transcription of BHLHE40 [TRRUST; PMID 11278694]
44. Transcription factors without a cited paper, each regulates transcription of BHLHE40: E2F1 [PAZAR, ReMap, RegNetwork, TRED, DoRothEA confidence A]; STAT3 [ENCODE-proximal, ReMap, RegNetwork, TRED, DoRothEA confidence B]
45. Small molecules without a cited paper, each acts on BHLHE40: 444795 [CancerDrugsDB]
46. Phosphorylation at Ser243 by CSNK1A1 [PhosphoSite, SIGNOR; PMID 25202122]
47. Binding partners, no direction known: AANAT [HINT, InnateDB, IntAct; PMID 25910212, 25416956]; BHLHE40 [HINT, HPRD; PMID 12297495, 23555304]; BRD7 [HPRD, SPIKE; PMID 16169070]; CHD3 [HPRD, SPIKE; PMID 16169070]; MAGED1 [HuRI, IntAct; PMID 25416956, 32296183]; NAA50 [HuRI, IntAct; PMID 25416956, 32296183]; RHOBTB3 [HuRI, IntAct; PMID 25416956, 31515488, 32296183]; SETDB1 [HPRD, SPIKE; PMID 16169070]; SMYD1 [HuRI, IntAct; PMID 25416956, 29892012, 31515488, 32296183]; TLE5 [HuRI, InnateDB; PMID 25416956]; TOLLIP [SPIKE; PMID 20936779]; VAC14 [HuRI, IntAct; PMID 25416956, 32296183]; VIM [HPRD, SPIKE; PMID 16169070]; ZHX1 [HPRD, SPIKE; PMID 16169070, 16713569]

Intercellular roles and location: intracellular